Organism: Escherichia coli K-12 MG1655
EC: 4.98.1.1, 1.11.1.-
General function: iron assimilation
Specific function: Involved in the recovery of exogenous heme iron. Extracts iron from heme while preserving the tetrapyrrol ring intact. Also displays peroxidase activity on guaiacol in vitro.

Gene Ontology:
Function: cellular response to DNA damage stimulus; ferrous iron transport; heme binding; iron assimilation; metal ion binding; oxidoreductase activity, acting on a heme group of donors; periplasmic space; peroxidase activity

Protein: Deferrochelatase/peroxidase EfeB (efeB, b1019, UniProt P31545)